# C1b-C1c:*-O1a:C1b+O1a-C1b+O1a
KEGG reaction class RC01461 (atom-type changes at the reaction centre, the different atoms and the matched atoms)

Substrate-product pairs:
* Choline / Betaine aldehyde hydrate

Reactions:
* Choline + Oxygen + 2 Reduced ferredoxin + 2 H+ <=> Betaine aldehyde hydrate + H2O + 2 Oxidized ferredoxin (R05739)
